L-ala-L-gln (cpd29696) in ModelSEED biochemistry

formula C8H15N3O4, charge 0

Formed in:
- H2O [inside] + ATP [inside] + L-ala-L-gln [outside] => ADP [inside] + Phosphate [inside] + H+ [inside] + L-ala-L-gln [inside] (rxn30268)
- L-ala-L-gln [inside] <=> L-ala-L-gln [outside] (rxn30269)
Consumed in:
- H2O + L-ala-L-gln <=> L-Alanine + L-Glutamine (rxn30241)